probable transmembrane sensor (PA2094)

Organism: Pseudomonas aeruginosa PAO1
Location: Periplasmic
Specific function: sigma factor antagonist activity

Gene Ontology
Function: sigma factor antagonist activity